MNXR173461: R06078

Reaction: alpha-D-glucose (MNXM1105027) = 1,3-beta-Glucan (MNXM90673) + H2O (WATER)
Not balanced or not checked.
Compounds:
- alpha-D-glucose (MNXM1105027; chebi:17925), C6H12O6, charge 0, SMILES OC[C@H]1O[C@H](O)[C@H](O)[C@@H](O)[C@@H]1O
- 1,3-beta-Glucan (MNXM90673; seedM:cpd11791)
- H2O (WATER; mnx:WATER), H2O, charge 0, SMILES [H]O[H]
EC numbers: 3.2.1.58 (glucan 1,3-beta-glucosidase)

The same reaction in each source database:
- ModelSEED rxn15576 (R06078): H2O + 1,3-beta-Glucan = alpha-D-Glucose
